Myxoid liposarcoma
KEGG disease H00049
Category: Cancer

Liposarcoma(LS) represents the most common soft-tissue sarcoma of adults and occurs most often in the thigh and retroperitoneum. LSs are subclassified into well-differentiated, myxoid, round cell, and pleomorphic types. The myxoid type, the most common subtype, accounts for approximately 40% to 54% of all liposarcomas. The karyotypic hallmark of myxoid LS is the t(12;16)(q13;p11), present cytogenetically in >90% of the cases. The translocation leads to the fusion of the DDIT3(CHOP) and FUS(TLS) genes at 12q13 and 16p11, respectively, and the generation of a FUS-DDIT3 hybrid protein. In 4 cases of myxoid LS, a variant chromosomal translocation has been described, t(12;22), in which DDIT3 fuses instead with EWSR1(EWS), a gene highly related to TLS.

Genes:
* FUS-DDIT3 (translocation) (DNA damage inducible transcript 3)
* EWSR1-DDIT3 (translocation) (DNA damage inducible transcript 3)

Parent group:
* Solid tumor
* Soft tissue sarcomas

Classification:
* Human diseases in ICD-11 classification > 02 Neoplasms > Malignant neoplasms, except primary neoplasms of lymphoid, haematopoietic, central nervous system or related tissues > Malignant neoplasms, stated or presumed to be primary, of specified sites, except of lymphoid, haematopoietic, central nervous system or related tissues > Malignant mesenchymal neoplasms > 2B59  Liposarcoma, primary site

Cross-references:
* ICD-11: 2B59
* MeSH: D018208

References:
* Antonescu CR et al. Specificity of TLS-CHOP rearrangement for classic myxoid/round cell liposarcoma: absence in predominantly myxoid well-differentiated liposarcomas. J Mol Diagn 2:132-8 (2000) doi:10.1016/S1525-1578(10)60628-9
* Letson GD and Muro-Cacho CA. Genetic and molecular abnormalities in tumors of the bone and soft tissues. Cancer Control 8:239-51 (2001) PMID:11378650 [gene, tumor type]
* Helman LJ and Meltzer P. Mechanisms of sarcoma development. Nat Rev Cancer 3:685-94 (2003) doi:10.1038/nrc1168
* Tateishi U et al. Prognostic significance of grading (MIB-1 system) in patients with myxoid liposarcoma. J Clin Pathol 56:579-82 (2003) PMID:12890805 [marker]
* Gibas Z et al. Cytogenetic and immunohistochemical profile of myxoid liposarcoma. Am J Clin Pathol 103:20-6 (1995) PMID:7817937
* Knight JC et al. Translocation t(12;16)(q13;p11) in myxoid liposarcoma and round cell liposarcoma: molecular and cytogenetic analysis. Cancer Res 55:24-7 (1995) PMID:7805034
